Regulon: Caur_1157 regulon
Species: Chloroflexus aggregans DSM 9485
Database: RegPrecise 3
Biological process: Beta-glucosides utilization
Effector: Beta-glucoside
Regulator family: LacI
Regulator locus tag: Cagg_1685
Regulog: Caur_1157 - Chloroflexia
Regulator type: Transcription factor
Regulation mode: repressor
Size: 7 genes in 1 operons
Method: comparative genomics reconstruction; positions are relative to the first gene's start codon

Regulated operons:
- Caur_1157-Cagg_1686-Cagg_1687-Cagg_1688-Cagg_1689-Cagg_1690-bglB. Site: CCCTGGAAGCGCTTTCACGG at -119 (score 5.6). Genes: Caur_1157 (Cagg_1685): Predicted transcriptional regulator for beta-glucoside utilization, LacI family; Cagg_1686: extracellular solute-binding protein family 1; Cagg_1687: binding-protein-dependent transport systems inner membrane component; Cagg_1688: binding-protein-dependent transport systems inner membrane component; Cagg_1689: glycoside hydrolase family 3 domain protein; Cagg_1690: glycoside hydrolase family 16; bglB (Cagg_1691): Beta-glucosidase (EC 3.2.1.21).
